DTTP biosynthesis in Xanthomonas campestris pv. campestris (strain ATCC 33913 / DSM 3586 / NCPPB 528 / LMG 568 / P 25)

Class: Pyrimidine metabolism

Member: Thymidylate synthase, gene thyA (XCC0787), UniProt Q8PCE7, EC 2.1.1.45
  dUMP + (6R)-5,10-methylene-5,6,7,8-tetrahydrofolate = 7,8-dihydrofolate + dTMP [RHEA:12104]
  Location: Cytoplasm
  Function: Catalyzes the reductive methylation of 2'-deoxyuridine-5'-monophosphate (dUMP) to 2'-deoxythymidine-5'-monophosphate (dTMP) while utilizing 5,10-methylenetetrahydrofolate (mTHF) as the methyl donor and reductant in the reaction, yielding dihydrofolate (DHF) as a by-product. This enzymatic reaction provides an intracellular de novo source of dTMP, an essential precursor for DNA biosynthesis.
  Evidence for the pathway: by sequence model
